Ortholog: cytochrome P450 family 2 subfamily C8
KEGG ortholog K17718
Symbol: CYP2C8
EC: 1.14.14.1

[Reactions catalysed]
  15(S)-HPETE <=> 15H-11,12-EETA (R07042)
  15(S)-HPETE <=> 11H-14,15-EETA (R07043)
  Arachidonate + Oxygen + NADPH + H+ <=> 14,15-EET + NADP+ + H2O (R07048)
  Arachidonate + Oxygen + NADPH + H+ <=> 11,12-EET + NADP+ + H2O (R07050)
  Linoleate + Oxygen + NADPH + H+ <=> 9(10)-EpOME + NADP+ + H2O (R07055)
  Linoleate + Oxygen + NADPH + H+ <=> 12(13)-EpOME + NADP+ + H2O (R07056)
  Carbamazepine + NADPH + H+ + Oxygen <=> Carbamazepine-10,11-epoxide + NADP+ + H2O (R08312)
  Retinoate + [Reduced NADPH---hemoprotein reductase] + Oxygen <=> all-trans-18-Hydroxyretinoic acid + [Oxidized NADPH---hemoprotein reductase] + H2O (R08390)
  Retinoate + [Reduced NADPH---hemoprotein reductase] + Oxygen <=> all-trans-4-Hydroxyretinoic acid + [Oxidized NADPH---hemoprotein reductase] + H2O (R08392)

[Pathways]
  Arachidonic acid metabolism (map00590)
  Linoleic acid metabolism (map00591)
  Retinol metabolism (map00830)
  Drug metabolism - cytochrome P450 (map00982)
  Metabolic pathways (map01100)
  Serotonergic synapse (map04726)
  Chemical carcinogenesis - DNA adducts (map05204)
  Lipid and atherosclerosis (map05417)

[Functional classification]
  KEGG Orthology (KO) > Brite Hierarchies > Protein families: metabolism > Cytochrome P450
  Enzymes > 1. Oxidoreductases > 1.14  Acting on paired donors, with incorporation or reduction of molecular oxygen > 1.14.14  With reduced flavin or flavoprotein as one donor, and incorporation of one atom of oxygen into the other donor > 1.14.14.1  unspecific monooxygenase
  Cytochrome P450 > Cytochrome P450, animal type > CYP2 family

[Genes in model organisms]
  Homo sapiens (human): CYP2C8

[References]
  Okino ST et al. Characterization of multiple human cytochrome P-450 1 cDNAs. The chromosomal localization of the gene and evidence for alternate RNA splicing. J Biol Chem 262:16072-9 (1987) PMID:3500169
